Biosynthesis of peucemycin in Streptomyces  peucetius subsp. caesius ATCC 27952

Organism: Streptomyces  peucetius subsp. caesius ATCC 27952 (NCBI taxon 316280)
Biosynthetic class: PKS, Type I (ketide length 8)
Locus: CP022438, positions 1770802-1821906. Evidence linking the locus to the compound: Knock-out studies [doi:10.1007/s00253-023-12385-8]; Correlation of genomic and metabolomic data [doi:10.1021/acs.jnatprod.2c00801]; Gene expression correlated with compound production [doi:10.1007/s00253-023-12923-4]
Annotation: completeness complete, quality high, entry pending.

Compounds
peucemycin: C24H30O6, 414.2042 Da; class Macrocyclic polyketide; SMILES CC\C=C\C1=C2OC(CC(=O)OC/C(=C\C(\CC)=C\CC)/C=C/C(O)C2O)=CC1=O; bioactivity: cytotoxic at 82.56 micromolar, anti-Gram-negative, anti-Gram-positive; structure evidence: NMR [doi:10.1039/d0ra06099b]; Mass spectrometry [doi:10.1039/d0ra06099b]

From mutant strain S. peucetius DM07, which was derived from Streptomyces peucetius subsp. caesius ATCC 27952

Genes, in cluster order
CGZ69_08235 (ATW52507.1; 168 aa, - strand): flavin reductase. predicted role: biosynthetic, additional
CGZ69_08240 (ATW47929.1; 312 aa, - strand): hypothetical protein. predicted role: regulatory
CGZ69_08245 (ATW47930.1; 369 aa, - strand): hypothetical protein. predicted role: biosynthetic, additional
CGZ69_08250 (ATW47931.1; 427 aa, - strand): cytochrome P450. predicted role: biosynthetic, additional; domains p450
CGZ69_08255 (ATW52508.1; 371 aa, - strand): cytochrome P450. predicted role: biosynthetic, additional; domains p450
CGZ69_08260 (ATW47932.1; 178 aa, - strand): linA-like protein
ccrA (CGZ69_08265, ATW47933.1; 414 aa, - strand): crotonyl-CoA carboxylase/reductase. predicted role: biosynthetic, additional; domain order PKS_ER
CGZ69_08270 (ATW47934.1; 266 aa, - strand): thioesterase. predicted role: biosynthetic, additional; domain order Thioesterase
CGZ69_08275 (475 aa, - strand): beta-ketoacyl synthase. predicted role: biosynthetic, additional; domain order PKS_Docking_Nterm - PKS_KS(Modular-KS)
CGZ69_08280 (737 aa, - strand): beta-ketoacyl synthase. predicted role: biosynthetic, additional; domain order PKS_Docking_Nterm - PKS_KS(Modular-KS)
CGZ69_08285 (ATW47935.1; 1133 aa, - strand): hypothetical protein. predicted role: biosynthetic; domain order PKS_KS(Modular-KS) - PKS_AT - ACP - PKS_Docking_Cterm
CGZ69_08290 (ATW47936.1; 3611 aa, - strand): beta-ketoacyl synthase. predicted role: biosynthetic; domain order PKS_Docking_Nterm - PKS_KS(Modular-KS) - PKS_AT - PKS_DH - PKS_KR - PKS_PP - PKS_KS(Modular-KS) - PKS_AT - PKS_DH - PKS_KR - PKS_PP - PKS_Docking_Cterm
CGZ69_08295 (ATW47937.1; 4648 aa, - strand): beta-ketoacyl synthase. predicted role: biosynthetic; domain order PKS_KS(Hybrid-KS) - PKS_AT - ACP - PKS_KS(Modular-KS) - PKS_AT - PKS_DH - PKS_KR - ACP - PKS_KS(Modular-KS) - PKS_AT - PKS_DH - PKS_KR - PKS_PP - PKS_Docking_Cterm
CGZ69_08300 (ATW47938.1; 440 aa, + strand): pristinamycin IIA synthase subunit A. predicted role: biosynthetic, additional
CGZ69_08305 (ATW47939.1; 345 aa, + strand): hypothetical protein. predicted role: biosynthetic, additional
CGZ69_08310 (ATW47940.1; 202 aa, + strand): TetR family transcriptional regulator
CGZ69_08315 (ATW47941.1; 756 aa, + strand): Fe-S oxidoreductase

References: doi:10.1007/s00253-023-12385-8, doi:10.1021/acs.jnatprod.2c00801, doi:10.1007/s00253-023-12923-4, doi:10.1039/d0ra06099b